Automatic matches of the figure's words to Homo sapiens gene names (unchecked): STAT3, EGFR, EGF, RASSF1, RASGRP1, CCND1, PDGFRA, JUN, MMP1, FOS, KITLG, KIT, CRB2, HRAS, ARAF, MAP2K1, MYC, FLT3, RET, ETS1, HGF, CDK4, FGF1, FGFR1, RALBP1, RALA, TFG, PRKCA, PLD1, RALGDS, PLCG1, RHOA, JAK1, TGFA, STK4, IGF1, GRB2, CXCL8, FLT3LG

Caption: The “cytokine-cytokine receptor interaction” subsection of the “pathways in cancer” pathway, with (a) DNA methylation data, and (b) gene expression data. Samples are grouped by IDH mutation status (mutant, wild type, unknown). For the methylation data, we applied a standard deviation filter of >0.2, rendering genes in gray if they are devoid of passing sites. For each gene, the three boxes are colored according to the average methylation (a) or median expression (b)
Paper: PiiL: visualization of DNA methylation and gene expression data in gene pathways. Behrooz Torabi Moghadam, et al. BMC Genomics. 2017;18:571. PMC5541427, F2
Pathway figure: “cytokine-cytokine receptor interaction” subsection of the “pathways in cancer” pathway, with (a) DNA methylation data, and (b) gene expression data
